# N2-acetyl-L-2,4-diaminobutanoate deacetylase
KEGG ortholog K15784
Symbol: doeB
EC: 3.5.1.125

Reactions catalysed:
* N(alpha)-Acetyl-L-2,4-diaminobutyrate + H2O <=> L-2,4-Diaminobutanoate + Acetate (R09801)
* (2S,3S)-2-Acetamido-3-hydroxy-4-aminobutyrate + H2O <=> 4-Amino-L-allothreonine + Acetate (R13639)

Pathways:
* Glycine, serine and threonine metabolism (map00260)
* Metabolic pathways (map01100)
* Microbial metabolism in diverse environments (map01120)

Modules:
* Ectoine degradation, ectoine => aspartate (M00919)

Functional classification:
* Enzymes > 3. Hydrolases > 3.5  Acting on carbon-nitrogen bonds, other than peptide bonds > 3.5.1  In linear amides > 3.5.1.125  N2-acetyl-L-2,4-diaminobutanoate deacetylase

Cross-references:
* COG: COG3608

References:
* Schwibbert K et al. A blueprint of ectoine metabolism from the genome of the industrial producer Halomonas elongata DSM 2581 T. Environ Microbiol 13:1973-94 (2011) doi:10.1111/j.1462-2920.2010.02336.x
